Gnat2 (MGI:MGI:95779)
Organism: Mus musculus
Type: Gene Ontology causal activity model

Annotated activities:
- Gnat2 has GTPase activity [author statement supported by traceable reference: PMID 2499043]
- Gnat2 acts causally upstream of or within retinal cone cell development (results in development of retina) [mutant phenotype: PMID 21052544]
- Gnat2 acts causally upstream of or within detection of light stimulus involved in visual perception [mutant phenotype: PMID 17065522]
- Gnat2 acts causally upstream of or within phototransduction [mutant phenotype: PMID 17408617]
- Gnat2 acts causally upstream of or within G protein-coupled receptor signaling pathway coupled to cGMP nucleotide second messenger [author statement supported by traceable reference: PMID 11095744]
- Gnat2 acts causally upstream of or within retinal cone cell development [mutant phenotype: PMID 17065522]
- Gnat2 acts causally upstream of or within visual perception [author statement supported by traceable reference: PMID 2499043]
Other statements:
- Gnat2 (located in membrane) [author statement supported by traceable reference: PMID 11095744]
- Gnat2 (part of heterotrimeric G-protein complex) [author statement supported by traceable reference: PMID 2499043]